Integration of Global Signaling Pathways, cAMP-PKA, MAPK and TOR in the Regulation of FLO11
Integration of Global Signaling Pathways, cAMP-PKA, MAPK and TOR in the Regulation of FLO11 . P. K. Vinod, et al. PLoS One. 2008;3(2):e1663. PMC2246015, Figure 1

Mep2 functions in the upstream of cAMP and MAPK pathways as an ammonium sensor. Kelch repeat protein Gpb1/2 antagonizes Gpa2 and PKA of cAMP pathway and stabilizes Ira1, which inactivates Ras2 of MAPK pathway. In cAMP-PKA pathway, Ras2 and Gpa2 activate adenylate cyclase, Cyr1 to synthesis cAMP, which binds to PKA and relieves the inhibition of catalytic subunits Tpk1, Tpk2 and Tpk3. Tpk2 activates the transcriptional activator Flo8 involved in the regulation of FLO11. In MAPK pathway, Ras2 and Sho1 activates Cdc42-Ste20 complex, which in turn activates the MAPK cascade Ste11, Ste7 and Kss1 to control the transcriptional activator Ste12-Tec1. Nitrogen starvation or rapamycin treatment is shown to inactivate TOR pathway. Tor kinase phosphorylates Tap42, which complexes with phosphatase Sit4 and Pph21/22. Further, Sit4 and Pph21/22 controls Gln3 mediated NCR genes and Msn2/4 mediated STRE genes, respectively. Tor-activated Tap42 also participate in the global translational initiation. TOR pathway exerts translational control over G1 cyclin Cln3, which in turn controls the synthesis of other G1 cyclin Cln1/2 through transcriptional activator SBF. Cln1/2 is destabilized by Grr1 and is involved in the transcriptional activation of FLO11.

Automatic matches of the figure's words to Homo sapiens gene names (unchecked): PRKAR2B, MAPK10, PRKAR2A, MAPK3, STK24, MAPK9, MAPK11, GPHA2, MAPK1, MAPK13, MAPK14, PRKAR1A, PRKAR1B, PPT1, MAPK8, MAPK12, RORC, OCA2, PRKACG, PRKACA, ZNF143, PRKACB, TPP1
